sns-kirre cell adhesion complex
Organism: Drosophila melanogaster
Complex Portal accession: CPX-3000

Multi-purpose cell adhesion molecule (CAM) complex. Probable roles in epithelial remodeling process in the developing eye and myoblast fusion during muscle development.

Gene Ontology: protein complex involved in cell adhesion (GO:0098636); cell-cell adhesion (GO:0098609); regulation of myoblast fusion (GO:1901739); plasma membrane (GO:0005886); compound eye photoreceptor cell differentiation (GO:0001751); regulation of striated muscle tissue development (GO:0016202)

Components:
1. sns (UniProt Q0E9F2)
2. kirre (UniProt Q9W4T9)

Evidence: physical interaction evidence used in manual assertion (ECO:0000353); intact:EBI-6895876